Araf: innate immunity interactions
Curated in InnateDB. Organism: Mus musculus.

Araf physically interacts with Pik3r1 (physical interaction). coimmunoprecipitation, fibroblast, PMID 10967104